# Quinone oxidoreductase 1 (qorA, PA0023)

Organism: Pseudomonas aeruginosa PAO1
General function: Involved in zinc ion binding
Specific function: NADPH + 2 quinone = NADP(+) + 2 semiquinone